Curated model of A. baumannii AB0057 (BioModels MODEL2406250011): Pyrimidine catabolism
Organism: Acinetobacter baumannii AB0057
11 reactions and 13 genes.

1. Dihydropyrimidinase (5,6-dihydrouracil), EC 3.5.2.2
   5,6-dihydrouracil + Water → N-carbamoyl-beta-alaninate + proton  (cytoplasm)
   Genes: g.1744.peg.749 or g.1744.peg.1245 or g.1744.peg.764 or g.1744.peg.903 or g.1744.peg.3386 or g.1744.peg.2188
   Rhea 16121, 16122; KEGG R02269; MetaNetX MNXR97432

2. Dihydropyrimidinase (dihydrothymine), EC 3.5.2.2
   5,6-dihydrothymine + Water → 3-Ureidoisobutyrate + proton  (cytoplasm)
   Genes: g.1744.peg.903 or g.1744.peg.764 or g.1744.peg.749 or g.1744.peg.1245 or g.1744.peg.2188 or g.1744.peg.3386
   Rhea 37335, 37336; MetaNetX MNXR97433

3. DUTP diphosphatase, EC 3.6.1.-, 3.6.1.23, 3.6.1.9
   dUTP + Water → dUMP + proton + Diphosphate  (cytoplasm)
   Genes: g.1744.peg.3215 or g.1744.peg.2265
   Rhea 10248, 10249; KEGG R02100; MetaNetX MNXR97822

4. 5'-nucleotidase (dUMP), EC 3.1.3.5, 3.1.3.89
   dUMP + Water → Deoxyuridine + hydrogenphosphate  (cytoplasm)
   Genes: g.1744.peg.1099 or g.1744.peg.1404 or g.1744.peg.1852
   Rhea 29355, 29356; KEGG R02102; MetaNetX MNXR102028

5. 5'-nucleotidase (dCMP), EC 3.1.3.5, 3.1.3.89
   dCMP + Water → Deoxycytidine + hydrogenphosphate  (cytoplasm)
   Genes: g.1744.peg.1099
   Rhea 29363, 29364; KEGG R01664; MetaNetX MNXR102033

6. Deoxycytidine deaminase, EC 3.5.4.5
   Deoxycytidine + Water + proton → Deoxyuridine + Ammonium  (cytoplasm)
   Genes: g.1744.peg.2493
   Rhea 13433, 13434; KEGG R02485; MetaNetX MNXR97207

7. 5'-nucleotidase (CMP), EC 3.1.3.5, 3.1.3.91
   CMP + Water → Cytidine + hydrogenphosphate  (cytoplasm)
   Genes: g.1744.peg.1099
   Rhea 29367, 29368; KEGG R00511; MetaNetX MNXR102034

8. Cytidine deaminase, EC 3.5.4.5
   Cytidine + Water + proton → Ammonium + Uridine  (cytoplasm)
   Genes: g.1744.peg.2493
   Rhea 16069, 16070; KEGG R01878; MetaNetX MNXR97039

9. 5'-nucleotidase (dTMP), EC 3.1.3.35, 3.1.3.5, 3.1.3.89
   dTMP + Water → hydrogenphosphate + Thymidine  (cytoplasm)
   Genes: g.1744.peg.1099
   Rhea 11080, 11081; KEGG R01569; MetaNetX MNXR102035

10. Ap4A hydrolase, asymmetrically, EC 3.6.1.17, 3.6.1.61
   Water + P1,P4-Bis(5-uridyl) tetraphosphate; UppppU ⇌ 2 proton + UMP + UTP  (cytoplasm)
   Genes: g.1744.peg.453
   Rhea 32039, 32040; KEGG R00184; MetaNetX MNXR95857

11. 5'-nucleotidase (UMP), EC 3.1.3.5
   Water + UMP → hydrogenphosphate + Uridine  (cytoplasm)
   Genes: g.1744.peg.1099
   Rhea 29359, 29360; KEGG R00963; MetaNetX MNXR102032

Genes: g.1744.peg.2493, g.1744.peg.749, g.1744.peg.1245, g.1744.peg.764, g.1744.peg.903, g.1744.peg.3386, g.1744.peg.2188, g.1744.peg.3215, g.1744.peg.2265, g.1744.peg.1099, g.1744.peg.1404, g.1744.peg.1852, g.1744.peg.453